TOH1 (SGD:S000003707)
Organism: Saccharomyces cerevisiae S288C
Type: Gene Ontology causal activity model

Annotated activities:
- TOH1 has no recorded molecular function [no data found: GO_REF:0000015]
- TOH1 has no recorded biological process [no data found: GO_REF:0000015]
Other statements:
- TOH1 (located in endoplasmic reticulum) [high throughput direct assay: PMID 26928762]
- TOH1 (located in fungal-type cell wall) [direct assay: PMID 10383953]
- TOH1 (located in mitochondrion) [high throughput direct assay: PMID 24769239]
- TOH1 (located in plasma membrane) [high throughput direct assay: PMID 16622836]